Relations between molecules in a Homo sapiens pathway from PathBank.
The pairs below are inferred automatically from reactions and complexes. Any citations are for those, not for the pair itself.

histamine affects HRH1 [PMID 2419744, 11238657, 12147327, 16354729, 18360087, 23333628].
1-phosphatidyl-1D-myo-inositol 4,5-bisphosphate is consumed under control of PLCB1 [PMID 11672421, 11752597, 15219998, 15343367, 17376402].
1-phosphatidyl-1D-myo-inositol 4,5-bisphosphate is used to produce 1D-myo-inositol 1,4,5-trisphosphate [PMID 7486687, 10579907, 11399424, 11672421, 11752597, 13678960 and 5 more]; 1,2-diacyl-sn-glycerol.
PLCB1 controls production of 1D-myo-inositol 1,4,5-trisphosphate [PMID 1319997, 1328213, 1708307, 2558572, 3144974, 7683662 and 35 more]; 1,2-diacyl-sn-glycerol [PMID 1333955, 1374290, 1376928, 1599430, 1644792, 1705565 and 20 more].
ITPR1 controls transport of the chemical calcium(2+) [PMID 1693919, 11413485, 12471263, 15545263, 16920709, 17429043 and 5 more].
Found in complexes with one another: GNAQ, GNB1, GNG2, HRH1 [PMID 7972043, 9238069, 10518015, 15004227, 15782186, 16099817 and 3 more].
GNAQ interacts with PLCB1 [PMID 11753430, 12193606, 16754659].
NFKB1 interacts with PRKCB.

Genes (8): GNAQ, GNB1, GNG2, HRH1, ITPR1, NFKB1, PLCB1, PRKCB
Small molecules (5): 1,2-diacyl-sn-glycerol; 1-phosphatidyl-1D-myo-inositol 4,5-bisphosphate; 1D-myo-inositol 1,4,5-trisphosphate; calcium(2+); histamine

Pathway: Histamine H1 Receptor Activation